Inhibition of Ceramide Synthase
Key event 2023, AOP-Wiki

Level of organisation: Molecular
Downstream events: Reduced complex sphingolipids; Increased sphingolipid-1-phosphate

Part of:
- Ceramide synthase inhibition leading to neural tube defects (AOP 449, as molecular initiating event)

How it works:
Ceramide synthases (CerS) are enzymes that catalyze the acylation of Sphiganine (Sa) to form (dihydro-)ceramide (a precursor for ceramide and complex sphingolipds) and also the reacylation of Sphingosine (So) that is derived from the turnover of complex sphingolipids (EFSA et al., 2018; Sassa et al., 2016). Six mammalian isoforms of ceramide synthases exist (CerS1–6), which differ in their tissue distribution as well as in their specificity of the fatty acid chain length used for N-acylation (EFSA et al., 2018; Stiban et al., 2010; Tidhar and Futerman, 2013). The inhibition of CerS results in an increase of Sa, So, and, often, Sa/So ratio. Among others, two possible effects of CerS inhibition are 1) a decrease in the level of ceramides and complex sphingolipids (Riley and Merrill, 2019) and 2) an increase in the phosphorylated forms of Sa and So (Gelineau-van Waes et al., 2012).

References:
EFSA, Knutsen, H.K., Barregård, L., Bignami, M., Brüschweiler, B., Ceccatelli, S., Cottrill, B., Dinovi, M., Edler, L., Grasl-Kraupp, B., Hogstrand, C., Hoogenboom, L. (Ron), Nebbia, C.S., Petersen, A., Rose, M., Roudot, A.C., Schwerdtle, T., Vleminckx, C., Vollmer, G., Wallace, H., Dall’Asta, C., Gutleb, A.C., Humpf, H.U., Galli, C., Metzler, M., Oswald, I.P., Parent-Massin, D., Binaglia, M., Steinkellner, H., Alexander, J., 2018. Appropriateness to set a group health-based guidance value for fumonisins and their modified forms. EFSA J. 16. https://doi.org/10.2903/j.efsa.2018.5172
Gelineau-van Waes, J., Rainey, M.A., Maddox, J.R., Voss, K.A., Sachs, A.J., Gardner, N.M., Wilberding, J.D., Riley, R.T., 2012. Increased sphingoid base-1-phosphates and failure of neural tube closure after exposure to fumonisin or FTY720. Birth Defects Res. Part A - Clin. Mol. Teratol. 94, 790–803. https://doi.org/10.1002/bdra.23074
Riley, R.T., Merrill, A.H., 2019. Ceramide synthase inhibition by fumonisins: A perfect storm of perturbed sphingolipid metabolism, signaling, and disease. J. Lipid Res. 60, 1183–1189. https://doi.org/10.1194/jlr.S093815
Sassa, T., Hirayama, T., Kihara, A., 2016. Enzyme activities of the ceramide synthases CERS2-6 are regulated by phosphorylation in the C-terminal region. J. Biol. Chem. 291, 7477–7487. https://doi.org/10.1074/jbc.M115.695858
Stiban, J., Tidhar, R., Futerman, A.H., 2010. Ceramide synthases: Roles in cell physiology and signaling. Adv. Exp. Med. Biol. 688, 60–71. https://doi.org/10.1007/978-1-4419-6741-1_4
Tidhar, R., Futerman, A.H., 2013. The complexity of sphingolipid biosynthesis in the endoplasmic reticulum. Biochim. Biophys. Acta - Mol. Cell Res. 1833, 2511–2518. https://doi.org/10.1016/j.bbamcr.2013.04.010